MNXR205472: reaction in the MetaNetX namespace

Reaction: all-cis-12,15,18,21-tetracosatetraenoyl-CoA [side 1] = all-cis-12,15,18,21-tetracosatetraenoyl-CoA [side 2]
Mass and charge balanced. Transport between compartments.
Compounds:
- all-cis-12,15,18,21-tetracosatetraenoyl-CoA (MNXM1560356; vmhM:CE4855), C45H70N7O17P3S, charge -4, SMILES CCC=CCC=CCC=CCC=CCCCCCCCCCCC(=O)SCCN=C([O-])CCN=C([O-])C(O)C(C)(C)COP(=O)(O)OP(=O)(O)OCC1OC(N2C=NC3=C(N)N=CN=C32)C(O)C1OP(=O)([O-])[O-]

The same reaction in each source database:
- VMH HMR_3021: all-cis-12,15,18,21-tetracosatetraenoyl-CoA [cytosol] => all-cis-12,15,18,21-tetracosatetraenoyl-CoA [peroxisome]
